Pathway figure: NRF2 induction via FAM129B in mutant BRAF cells
Paper: FAM129B-dependent activation of NRF2 promotes an invasive phenotype in BRAF mutant melanoma cells. Cody J. Schmidlin, et al. Mol Carcinog. ;60(5):331-341. PMC8189631, F6
Possible Homo sapiens genes, matched automatically to the figure's text: KEAP1, MAFG, GCLC, GCLM, NQO1, PSMA1, POMP, RAD51

Caption: Constitutive activation of the MAPK signaling pathway via a mutation in BRAF (V600E) increases phosphorylation of FAM129B and mediates its cytosolic localization. In turn, FAM129B binds to KEAP1, preventing association between KEAP1 and NRF2, thus NRF2 protein accumulates, translocates to the nucleus, and activates transcription of its target genes.
